Organism: Homo sapiens
Source: PanglaoDB, organ

Members (135):
ABHD16A, ABHD3, ACBD7, ACSL6, ACSM4, AK1, ANO2, ARL6, ATF5, B9D1, BORCS7, CACNB3, CALB2, CARNS1, CARTPT, CASP6, CBX4, CCDC184, CCDC28B, CERS5, CFAP126, CIBAR2, CKMT1A, CLDN9, CLGN, CLSTN2, CMIP, CNGA2, CNGA4, CNPPD1, CNTN4, CTXN3, CWC22, CYB561, DNAJB14, DUSP14, DUSP8, EBF2, EBF3, EFCAB10, EFNA3, EFNA5, ELMOD3, EML2, ENDOD1, FAIM, FAM131C, FAM81A, FETUB, FGF12
FLRT1, FSTL5, GADL1, GFY, GNAL, GNG13, GOLGA7B, GRAMD1C, H2BC21, HOMER2, IFT43, IFT74, IMPDH1, JAKMIP1, KCNA5, KCNC4, KIF9, KIFBP, KLHL5, LINGO1, LMAN2L, LRRC45, LRRIQ1, MACROD1, MANEA, MAPK15, MAPK8IP2, MAPKAP1, MEIG1, MLF1, MYCBP, NAT14, NGRN, NQO1, NRG1, NXNL2, OMP, ORMDL3, OSCP1, PACRG, PCOLCE2, PDE1C, PDE4A, PKIB, PPP1R14C, Q3UZZ6, Q5DU00, RAB3B, RARG, RD3
RETREG1, RIC8B, RIIAD1, RNF121, RNF128, RNF220, RSPH1, RTP1, RTP2, S100A5, SCN4B, SCN9A, SGPL1, SH3GLB2, SIAH2, SLC16A11, SPA17, SPEF2, SPOCK1, STOM, STOML3, TESC, THEM6, TMEM107, TOLLIP, TRAF3IP1, TRIM66, TSTD1, TTC21A, TTC5, TTC9, TTLL3, V9GXK1, WDFY1, WDR54

Category: Olfactory system